MNXR153900: Transport of 3- (4-Hydroxyphenyl)Lactate

Reaction: PMF [side 1] + (2R)-2-hydroxy-3-(4-hydroxyphenyl)propanoate [side 1] = PMF [side 2] + (2R)-2-hydroxy-3-(4-hydroxyphenyl)propanoate [side 2]
Mass and charge balanced. Transport between compartments.
Compounds:
- PMF (MNXM01; mnx:PMF), H, charge 1, SMILES [H+]
- (2R)-2-hydroxy-3-(4-hydroxyphenyl)propanoate (MNXM988; chebi:10980), C9H9O4, charge -1, SMILES O=C([O-])[C@H](O)CC1=CC=C(O)C=C1

The same reaction in each source database:
- BiGG 34HPLte (Transport of 3- (4-Hydroxyphenyl)Lactate): H+ [extracellular] + 3  4 Hydroxyphenyl lactate C9H9O4 [extracellular] = H+ [cytosol] + 3  4 Hydroxyphenyl lactate C9H9O4 [cytosol]
- BiGG 34HPLtm (Transport of 3-(4-Hydroxyphenyl)Lactate, Mitochondrial): 3  4 Hydroxyphenyl lactate C9H9O4 [mitochondrion] + H+ [mitochondrion] = H+ [cytosol] + 3  4 Hydroxyphenyl lactate C9H9O4 [cytosol]
- VMH 34HPLte: h [cytosol] + 3-(4-hydroxyphenyl)lactate [cytosol] => h [extracellular] + 3-(4-hydroxyphenyl)lactate [extracellular]
- VMH 34HPLtm: h [cytosol] + 3-(4-hydroxyphenyl)lactate [cytosol] => h [mitochondrion] + 3-(4-hydroxyphenyl)lactate [mitochondrion]
- VMH 4HPLt2r: h [cytosol] + (R)-3-(4-Hydroxyphenyl)propionate [cytosol] => h [extracellular] + (R)-3-(4-Hydroxyphenyl)propionate [extracellular]
